A mathematical model


Species
- PFKL: symbol s1; protein; initial 1.23557; fixed
- FBPase: symbol s2; protein; initial 1
- F6P: symbol s3; simple molecule; initial 14.0774
- F1,6BP: symbol s4; simple molecule; initial 104.072
- PEP: symbol s5; simple molecule; initial 108.095
- Isocitrate: symbol s6; simple molecule; initial 1.79487
- 2-oxoglutarate: symbol s7; simple molecule; initial 25.1885
- Malate: symbol s8; simple molecule; initial 68.8788
- F2,6BP: symbol s9; simple molecule; initial 1
- Citrate: symbol s10; simple molecule; initial 17.7476
- sa4_degraded: symbol s11; degraded; initial 0
- ALDO: symbol s12; protein; initial 1
- sa8_degraded: symbol s14; degraded; initial 0
- sa7_degraded: symbol s15; degraded; initial 0
- sa5_degraded: symbol s16; degraded; initial 0
- sa6_degraded: symbol s17; degraded; initial 0
- sa9_degraded: symbol s18; degraded; initial 0
- sa3_degraded: symbol s21; degraded; initial 0
- sa10_degraded: symbol s19; degraded; initial 0
- IR_complex: symbol s23; protein; initial 37.8191
- pro_IR_complex: symbol s24; protein; initial 46.2223; fixed
- p1IR_complex: symbol s25; protein; initial 2.50767
- p2IR_complex: symbol s26; protein; initial 852.608
- p1p2IRcomplex: symbol s27; protein; initial 3.9307
- AKT: symbol s28; protein; initial 4.33812; fixed
- pAKT: symbol s29; protein; initial 0.0129427
- mTOR: symbol s30; protein; initial 0.0959164; fixed
- pmTOR: symbol s31; protein; initial 0.00401503
- S6K: symbol s32; protein; initial 2.77699; fixed
- pS6K: symbol s33; protein; initial 0.000988831
- X: symbol s34; protein; initial 14.9913; fixed
- pX: symbol s35; protein; initial 0.043353
- sa28_degraded: symbol s36; degraded; initial 0
- sa27_degraded: symbol s37; degraded; initial 0
- sa26_degraded: symbol s38; degraded; initial 0
- pPFKL: symbol s13; protein; initial 0.759332
- F6P_proxy: symbol s22; simple molecule; initial 14.0774; fixed

Reactions
1. re1: F6P_proxy => F1,6BP
   catalysts: PFKL, pPFKL
   inhibitors: PEP, Isocitrate, 2-oxoglutarate, Malate, Citrate
   stimulator: F2,6BP
   rate = s9 / (K_PFKL_f26bp + s9) * K_PFKL_akg / (K_PFKL_akg + s7) * K_PFKL_pep / (K_PFKL_pep + s5) * K_PFKL_cit / (K_PFKL_cit + s10) * K_PFKL_icit / (K_PFKL_icit + s6) * K_PFKL_mal / (K_PFKL_mal + s8) * s13 / (K_PFKL_PHOS_S775 + s13) * Vf_PFKL * s22 / (K_PFKL_f6p + s22)
2. re2: F1,6BP => F6P_proxy
   catalyst: FBPase
   inhibitor: F2,6BP
   stimulator: Citrate
   rate = K_FBPase_f26bp / (K_FBPase_f26bp + s9) * s10 / (K_FBPase_cit + s10) * Vf_FBPase * s4 / (K_FBPase_f16bp + s4)
3. re3: F1,6BP => sa4_degraded
   catalyst: ALDO
   rate = k_ALDO * s4
4. re4: Malate => sa8_degraded
   rate = -k_mal
5. re5: 2-oxoglutarate => sa7_degraded
   rate = -k_akg
6. re6: PEP => sa5_degraded
   rate = -k_pep
7. re7: Isocitrate => sa6_degraded
   rate = -k_icit
8. re8: F2,6BP => sa9_degraded
   rate = -k_f26bp
9. re9: Citrate => sa10_degraded
   rate = -k_cit
10. re11: F6P => sa3_degraded
   rate = -k_f6p
11. re13: pro_IR_complex => IR_complex
   rate = k1 * (s24 - s23)
   with k1 = 0.0477986
12. re14: IR_complex <=> p1IR_complex
   rate = k1 * insulin * s23 - k2 * s25
   with k1 = 7.78161, k2 = 1.61148
13. re15: IR_complex => p2IR_complex
   catalyst: pmTOR
   rate = k1 * s23 * s31
   with k1 = 9.93311
14. re16: p2IR_complex <=> p1p2IRcomplex
   rate = k1 * insulin * s26 - k2 * s27
   with k1 = 0.36303, k2 = 0.408128
15. re17: p1IR_complex => p1p2IRcomplex
   catalyst: pmTOR
   rate = k1 * s25 * s31
   with k1 = 3.88249e-05
16. re18: p1p2IRcomplex => p1IR_complex
   rate = k1 * s27
   with k1 = 0.284426
17. re19: p2IR_complex => IR_complex
   rate = k1 * s26
   with k1 = 1e-05
18. re20: p1p2IRcomplex => sa28_degraded
   rate = k1 * s27
   with k1 = 0.094896
19. re21: AKT => pAKT
   catalyst: p1IR_complex
   rate = k1 * (s28 - s29) * s25
   with k1 = 0.00919579
20. re22: pAKT => AKT
   rate = k1 * s29
   with k1 = 7.70619
21. re23: p2IR_complex => sa27_degraded
   rate = k1 * s26
   with k1 = 1.00278e-05
22. re24: p1IR_complex => sa26_degraded
   rate = k1 * s25
   with k1 = 0.00792718 substance
23. re25: mTOR => pmTOR
   catalyst: pAKT
   rate = k1 * (s30 - s31) * s29
   with k1 = 0.419682
24. re26: pmTOR => mTOR
   rate = k1 * s31
   with k1 = 0.12433
25. re27: S6K => pS6K
   catalyst: pmTOR
   rate = k1 * (s32 - s33) * s31
   with k1 = 0.00752465
26. re28: pS6K => S6K
   catalyst: pX
   rate = k1 * s33 * s35
   with k1 = 1.95498
27. re29: X => pX
   catalyst: pmTOR
   rate = k1 * (s34 - s35) * s31
   with k1 = 0.00105342
28. re30: pX => X
   rate = k1 * s35
   with k1 = 0.00145812 substance
29. re31: PFKL => pPFKL
   catalyst: pS6K
   rate = k1 * (s1 - s13) * s33
   with k1 = 26.8317
30. re32: pPFKL => PFKL
   rate = k1 * s13
   with k1 = 0.0166525

Rules and equations
- s22 = s3

Parameters
K_FBPase_cit = 0.0211646; K_FBPase_f16bp = 0.10409; K_FBPase_f26bp = 17.5174; K_PFKL_PHOS_S775 = 6.28371; K_PFKL_akg = 24661; K_PFKL_cit = 41.3043; K_PFKL_f26bp = 1.28244; K_PFKL_f6p = 0.0141148; K_PFKL_icit = 1784.51; K_PFKL_mal = 9.54473; K_PFKL_pep = 0.633518; Vf_FBPase = 9.93286
Vf_PFKL = 695064; k_ALDO = 0.00818791; k_mal = 4.02212 substance; k_akg = -4.22323 substance; k_pep = 43.2378 substance; k_icit = -0.111237 substance; k_f26bp = -0.181345 substance; k_cit = -0.653595 substance; k_f6p = 0.502765; insulin = 0.01

Events
- ev2min: when time > 2, set k_akg = -1.43288, k_cit = 0.15083, k_f6p = 2.363, k_icit = 0, k_f26bp = 0.0109628, k_mal = -6.03318, k_pep = 1.5083
- ev5min: when time > 5, set k_akg = -0.271493, k_cit = -0.271493, k_f6p = 1.62896, k_icit = 0.0113122, k_f26bp = 0.0348522, k_mal = 0, k_pep = -4.52489
- ev10min: when time > 10, set k_akg = 0, k_cit = 0.0603318, k_f6p = -1.90045, k_icit = -0.0113122, k_f26bp = -0.0314871, k_mal = 2.71493, k_pep = 0.904977
- ev15min: when time > 15, set k_akg = 0.0904977, k_cit = 0.241327, k_f6p = 0.693816, k_icit = -0.00226244, k_f26bp = 0.0836917, k_mal = 0, k_pep = -2.41327
- ev20min: when time > 20, set k_akg = 0.113122, k_cit = 0.0904977, k_f6p = -0.0904977, k_icit = -0.0339367, k_f26bp = -0.0107198, k_mal = 0.603318, k_pep = -2.86576
- ev30min: when time > 30, set k_akg = 0.263952, k_cit = 0.135747, k_f6p = -0.0955254, k_icit = 0.0116893, k_f26bp = -0.00347735, k_mal = 0.351936, k_pep = -0.301659
- ev45min: when time > 45, set k_akg = 0.263952, k_cit = 0.135747, k_f6p = -0.0955254, k_icit = 0.0116893, k_f26bp = -0.00347735, k_mal = 0.351936, k_pep = -0.301659

This is PFKL (BioModels BIOMD0000000541, file PFKL_signal_ins001.xml).